MNXR206392: reaction in the MetaNetX namespace

Reaction: dilauroyl phosphatidylglycerol + H2O = 2 H(+) + 2-dodecanoyl-sn-glycero-3-phospho-(1'-sn-glycerol) + dodecanoate
Mass and charge balanced.
Compounds:
- dilauroyl phosphatidylglycerol (MNXM1771; chebi:60725), C30H59O10P, charge 0, SMILES CCCCCCCCCCCC(=O)OCC(COP(=O)(O)OCC(O)CO)OC(=O)CCCCCCCCCCC
- H2O (WATER; mnx:WATER), H2O, charge 0, SMILES [H]O[H]
- H(+) (MNXM1; mnx:PROTON), H, charge 1, SMILES [H+]
- 2-dodecanoyl-sn-glycero-3-phospho-(1'-sn-glycerol) (MNXM34738; slm:000046410), C18H36O9P, charge -1, SMILES CCCCCCCCCCCC(=O)O[C@H](CO)COP(=O)([O-])OC[C@@H](O)CO
- dodecanoate (MNXM402; chebi:18262), C12H23O2, charge -1, SMILES CCCCCCCCCCCC(=O)[O-]

The same reaction in each source database:
- VMH PLIPA1G120: Water + Phosphatidylglycerol (didodecanoyl, n-C12:0) => h + laurate + 2-Acyl-sn-glycero-3-phosphoglycerol (n-C12:0)
